ligand
Organism: Homo sapiens
Source: ICELLNET complex, role

Members (625):
1. ADAM17, ADAM28, ADAM9, ADCYAP1, ADGRE5, ADM, AGT, ALKAL1, ALKAL2, AMH, ANG, ANGPT1, ANGPT2, ANGPT4, ANGPTL3, ANPEP, ANXA1, ANXA2, APELA, APLN, APLP2, APOB, APOE, APP, AREG, ARTN, AVP, BAG6, BGN, BMP10, BMP15, BMP2, BMP4, BMP5, BMP6, BMP7, BMP8A, BMP8B, BSG, BST2, BTC, BTLA, C1QA, C1QL1, C1QL2, C1QL3, C1QL4, C3, C4A, C4BPA
2. CADM1, CADM3, CALCA, CALCB, CALR, CCL1, CCL11, CCL13, CCL14, CCL15, CCL16, CCL17, CCL18, CCL19, CCL2, CCL20, CCL21, CCL22, CCL23, CCL24, CCL25, CCL26, CCL27, CCL28, CCL3, CCL3L1, CCL4, CCL4L1, CCL5, CCL7, CCL8, CCN1, CD14, CD160, CD1B, CD1D, CD200, CD209, CD24, CD248, CD274, CD34, CD40LG, CD44, CD47, CD48, CD52, CD58, CD59, CD6
3. CD70, CD72, CD80, CD84, CD86, CD93, CD99, CDH1, CEACAM1, CEACAM5, CEACAM6, CELSR2, CELSR3, CFH, CHL1, CLCF1, CLEC1B, CLEC2A, CLEC2B, CLEC2D, CLEC4G, CLEC4M, CNTF, CNTN1, COL10A1, COL11A1, COL11A2, COL12A1, COL13A1, COL14A1, COL15A1, COL16A1, COL17A1, COL18A1, COL19A1, COL1A1, COL1A2, COL20A1, COL21A1, COL22A1, COL24A1, COL26A1, COL27A1, COL28A1, COL2A1, COL3A1, COL4A1, COL4A2, COL4A3, COL4A4
4. COL4A5, COL4A6, COL5A1, COL5A2, COL5A3, COL6A1, COL6A2, COL6A3, COL6A5, COL6A6, COL7A1, COL8A1, COL8A2, COL9A1, COL9A2, COL9A3, CRLF1, CSF1, CSF2, CSF3, CSPG4, CTF1, CX3CL1, CXCL1, CXCL10, CXCL11, CXCL12, CXCL13, CXCL14, CXCL16, CXCL2, CXCL3, CXCL5, CXCL6, CXCL8, CXCL9, DCN, DEFB1, DEFB103B, DEFB106B, DEFB4A, DLK1, DLL1, DLL3, DLL4, DSC1, DSC2, DSC3, DSCAM, DSCAML1
5. EBI3, EDA, EDIL3, EDN1, EDN2, EDN3, EFEMP1, EFNA1, EFNA2, EFNA3, EFNA4, EFNA5, EFNB1, EFNB2, EFNB3, EGF, EPGN, EPO, EREG, ESAM, EZR, F11R, F13A1, FAM3C, FASLG, FBN1, FCER2, FGA, FGB, FGF1, FGF10, FGF16, FGF17, FGF18, FGF19, FGF2, FGF20, FGF21, FGF22, FGF23, FGF3, FGF4, FGF5, FGF6, FGF7, FGF8, FGF9, FGFR1, FGG, FGL1
6. FLRT1, FLRT2, FLRT3, FLT3LG, FN1, FSTL1, GAL, GAS1, GAS6, GAST, GDF1, GDF10, GDF11, GDF15, GDF2, GDF3, GDF5, GDF6, GDF7, GDF9, GDNF, GH1, GH2, GLG1, GP1BA, GPI, GREM1, GRN, GRP, GUCA2A, GZMB, HAVCR1, HBEGF, HGF, HHLA2, HLA-A, HLA-B, HLA-C, HLA-DPA1, HLA-DPB1, HLA-DQA1, HLA-DQA2, HLA-DQB1, HLA-DQB2, HLA-DRA, HLA-DRB1, HLA-DRB3, HLA-DRB4, HLA-DRB5, HLA-E
7. HLA-F, HLA-G, HMGB1, HP, HSPG2, IAPP, ICAM1, ICAM2, ICAM3, ICAM4, ICAM5, ICOSLG, IFNA10, IFNA13, IFNA14, IFNA16, IFNA17, IFNA2, IFNA21, IFNA4, IFNA5, IFNA6, IFNA7, IFNA8, IFNB1, IFNE, IFNG, IFNK, IFNL1, IFNL2, IFNL3, IFNW1, IGF1, IGF2, IGFBP7, IGFBPL1, IGHG1, IGLC1, IGSF11, IHH, IL10, IL11, IL12A, IL12B, IL13, IL15, IL16, IL17A, IL17B, IL17C
8. IL17F, IL18, IL19, IL1A, IL1B, IL1F10, IL1RAP, IL1RAPL1, IL1RAPL2, IL1RN, IL2, IL20, IL21, IL22, IL23A, IL24, IL25, IL26, IL27, IL3, IL31, IL32, IL33, IL34, IL36A, IL36B, IL36G, IL36RN, IL37, IL4, IL5, IL6, IL7, IL9, INHBA, INHBB, INS, ITGA5, ITGAV, ITGB1, ITGB3, ITGB5, JAG1, JAG2, JAM2, JAM3, JAML, KISS1, KITLG, KMT2E
9. L1CAM, LAIR1, LAMA2, LAMA5, LCN1, LECT2, LEP, LGALS1, LGALS3, LGALS9, LIF, LPAR1, LRFN1, LRFN2, LRFN3, LRFN4, LRFN5, LRPAP1, LTA, LTB, LTF, LY6H, LY9, MADCAM1, MCAM, MDK, MELTF, MICA, MICB, MIF, MMP2, MMP9, MMRN2, MPZL1, MRC1, MSN, MST1, MSTN, MUC7, NAP1L1, NCAM1, NCR3LG1, NECTIN1, NECTIN2, NECTIN3, NGF, NID1, NLGN1, NMB, NODAL
10. NRG1, NRG2, NRG3, NRG4, NRN1, NRTN, NRXN1, NRXN2, NRXN3, NTN1, OMG, OSM, OSTN, OXT, PDCD1LG2, PDGFA, PDGFB, PDGFC, PDGFD, PECAM1, PF4, PF4V1, PGF, PI16, PLAU, PLAUR, PLG, PLTP, PODXL, PODXL2, PPBP, PRG4, PRL, PRNP, PROS1, PSAP, PSG7, PSG9, PSPN, PTH, PTHLH, PTN, PTPRC, PTPRK, PTPRM, PVR, RAET1E, RARRES2, RELN, RNASE2
11. RNASET2, RPS19, RSPO1, RSPO2, RSPO3, RSPO4, RTN4R, RTN4RL1, RTN4RL2, S100A8, S100A9, SAA1, SCD5, SCRG1, SDC1, SDC2, SELPLG, SEMA3A, SEMA3B, SEMA3C, SEMA3E, SEMA3F, SEMA3G, SEMA4A, SEMA4B, SEMA4C, SEMA4D, SEMA5A, SEMA6A, SEMA6B, SEMA6D, SEMA7A, SERPINE1, SERPINF1, SERPING1, SERTAD1, SFTPA1, SFTPA2, SFTPD, SHANK1, SHANK2, SHH, SIGLEC1, SIGLEC15, SIGLEC9, SLAMF1, SLAMF6, SLIT1, SLITRK4, SLPI
12. SMOC1, SOST, SPINK1, SPON2, SPP1, SPX, TAFA2, TAX1BP3, TENM1, TENM2, TENM3, TENM4, TFPI, TGFA, TGFB1, TGFB2, TGFB3, TGFBR3, TGM2, THBS1, THPO, THY1, TIE1, TIMP1, TIMP2, TIMP3, TNC, TNF, TNFSF10, TNFSF11, TNFSF12, TNFSF13, TNFSF13B, TNFSF14, TNFSF15, TNFSF18, TNFSF4, TNFSF8, TNFSF9, TSLP, TSPAN1, TXLNA, ULBP1, ULBP2, ULBP3, UNC5D, VCAM1, VCAN, VEGFA, VEGFB
13. VEGFC, VEGFD, VTN, VWC2L, VWF, WFIKKN2, WNT1, WNT10A, WNT10B, WNT2, WNT2B, WNT3, WNT3A, WNT4, WNT5A, WNT5B, WNT7A, WNT7B, WNT8A, WNT8B, WNT9A, WNT9B, XCL1, XCL2, ZG16B